Pathway: malonyl-CoA biosynthesis
Organism: Francisella tularensis subsp. holarctica (strain FTNF002-00 / FTA)

Class: Lipid metabolism

Sub-pathway: malonyl-CoA from acetyl-CoA
Step 1 of 1: Acetyl-coenzyme A carboxylase carboxyl transferase subunit alpha, gene accA (FTA_0313), UniProt A7N9Y7, EC 2.1.3.15
  N(6)-carboxybiotinyl-L-lysyl-[protein] + acetyl-CoA = N(6)-biotinyl-L-lysyl-[protein] + malonyl-CoA [RHEA:54728]
  Location: Cytoplasm
  Function: Component of the acetyl coenzyme A carboxylase (ACC) complex. First, biotin carboxylase catalyzes the carboxylation of biotin on its carrier protein (BCCP) and then the CO(2) group is transferred by the carboxyltransferase to acetyl-CoA to form malonyl-CoA.
  Evidence for the pathway: by sequence model
